Signaling Pathways and Targets of Natural Compounds from Traditional Chinese Medicine in Treating Ischemic Stroke
The Signaling Pathways and Targets of Natural Compounds from Traditional Chinese Medicine in Treating Ischemic Stroke. Xing-Hua Li, et al. Molecules. 2022 May;27(10):3099. PMC9148018, F2

NF-κB signaling pathway and the chemical structure of natural compounds.

Text mining of the figure suggests these Homo sapiens genes: TNF, IL13, IRF6, IKBKG, IKBKB, CHUK, IKBKE, TBK1, NFKBIA, RELA, SYT1, GORASP1, WNK1, CD40, ARHGEF7, ASCC1, H3P40
